2-chloro-4-phenylphenol
Mus musculus, Comparative Toxicogenomics Database, MeSH C012257

Interactions in context:
- 2-chloro-4-phenylphenol binds to and results in increased activity of PPARG protein (PMID 33049310)
